Malonyl-CoA biosynthesis in Dichelobacter nodosus (strain VCS1703A)

Class: Lipid metabolism

Sub-pathway: malonyl-CoA from acetyl-CoA
Step 1 of 1: Acetyl-coenzyme A carboxylase carboxyl transferase subunit alpha, gene accA (DNO_1091), UniProt A5EXQ5, EC 2.1.3.15
  N(6)-carboxybiotinyl-L-lysyl-[protein] + acetyl-CoA = N(6)-biotinyl-L-lysyl-[protein] + malonyl-CoA [RHEA:54728]
  Location: Cytoplasm
  Function: Component of the acetyl coenzyme A carboxylase (ACC) complex. First, biotin carboxylase catalyzes the carboxylation of biotin on its carrier protein (BCCP) and then the CO(2) group is transferred by the carboxyltransferase to acetyl-CoA to form malonyl-CoA.
  Evidence for the pathway: by sequence model
